Betaine biosynthesis via choline pathway in Brucella canis (strain ATCC 23365 / NCTC 10854 / RM-666)

Class: Amine and polyamine biosynthesis

Regulator: HTH-type transcriptional regulator BetI, gene betI (BCAN_A0566), UniProt A9M9H9
  Function: Repressor involved in the biosynthesis of the osmoprotectant glycine betaine. It represses transcription of the choline transporter BetT and the genes of BetAB involved in the synthesis of glycine betaine (By similarity).

Sub-pathway: betaine aldehyde from choline (cytochrome c reductase route)
Step 1 of 1: Oxygen-dependent choline dehydrogenase, gene betA (BCAN_A0565), UniProt A9M9H8, EC 1.1.99.1, 1.2.1.8
  choline + A = betaine aldehyde + AH2 [RHEA:17433]
  betaine aldehyde + NAD(+) + H2O = glycine betaine + NADH + 2 H(+) [RHEA:15305]
  Cofactors: FAD
  Evidence for the pathway: by sequence model

Sub-pathway: betaine from betaine aldehyde
Step 1 of 1: Betaine aldehyde dehydrogenase, gene betB (BCAN_A0564), UniProt A9M9H7, EC 1.2.1.8
  betaine aldehyde + NAD(+) + H2O => glycine betaine + NADH + 2 H(+) [RHEA:15305]
  Cofactors: K(+)
  Function: Involved in the biosynthesis of the osmoprotectant glycine betaine. Catalyzes the irreversible oxidation of betaine aldehyde to the corresponding acid.
  Evidence for the pathway: by sequence model
